# multiple inositol-polyphosphate phosphatase
EC 3.1.3.62
Class: Hydrolases > Acting on ester bonds > Phosphoric-monoester hydrolases
Systematic name: myo-inositol-hexakisphosphate phosphohydrolase
Also called: MIPP; phytase (ambiguous); 1D-myo-inositol-hexakisphosphate 5-phosphohydrolase (incorrect)

## Reaction
(1) myo-inositol hexakisphosphate + H2O = 1D-myo-inositol 1,2,4,5,6-pentakisphosphate + phosphate
(2) 1D-myo-inositol 1,2,4,5,6-pentakisphosphate + H2O = 1D-myo-inositol 1,2,5,6-tetrakisphosphate + phosphate
(3) 1D-myo-inositol 1,2,5,6-tetrakisphosphate + H2O = 1D-myo-inositol 1,2,6-trisphosphate + phosphate
(4) 1D-myo-inositol 1,2,6-trisphosphate + H2O = 1D-myo-inositol 1,2-bisphosphate + phosphate
(5) 1D-myo-inositol 1,2-bisphosphate + H2O = 1D-myo-inositol 2-phosphate + phosphate

## Reactions in KEGG
1D-myo-Inositol 1,3,4,5-tetrakisphosphate + H2O <=> D-myo-Inositol 1,4,5-trisphosphate + Orthophosphate (R03434)
Phytic acid + H2O <=> D-myo-Inositol 1,2,4,5,6-pentakisphosphate + Orthophosphate (R03371)
D-myo-Inositol 1,2,4,5,6-pentakisphosphate + H2O <=> 1D-myo-Inositol 1,2,5,6-tetrakisphosphate + Orthophosphate (R13243)
1D-myo-Inositol 1,2,5,6-tetrakisphosphate + H2O <=> 1D-myo-Inositol 1,2,6-trisphosphate + Orthophosphate (R13244)
1D-myo-Inositol 1,2,6-trisphosphate + H2O <=> 1D-myo-Inositol 1,2-bisphosphate + Orthophosphate (R13245)
1D-myo-Inositol 1,2-bisphosphate + H2O <=> 1D-myo-Inositol 2-phosphate + Orthophosphate (R13246)

## Substrates
myo-inositol hexakisphosphate; H2O; 1D-myo-inositol 1,2,4,5,6-pentakisphosphate; 1D-myo-inositol 1,2,5,6-tetrakisphosphate; 1D-myo-inositol 1,2,6-trisphosphate; 1D-myo-inositol 1,2-bisphosphate

## Products
1D-myo-inositol 1,2,4,5,6-pentakisphosphate; phosphate; 1D-myo-inositol 1,2,5,6-tetrakisphosphate; 1D-myo-inositol 1,2,6-trisphosphate; 1D-myo-inositol 1,2-bisphosphate; 1D-myo-inositol 2-phosphate

## Pathways
Inositol phosphate metabolism (map00562)
Metabolic pathways (map01100)

## Comment
This ubiquitous enzyme degrades myo-inositol hexakisphosphate (phytate) to Ins(2,3)P2 and Ins(2)P. Activities have been characterized in the yeast Saccharomyces cerevisiae [2], the plant Lupinus albus [3] and the bacteria Bacillus sp. [4] and Raoultella terrigena [5]. In mammal cells Ins(2,3)P2 and Ins(2)P are the major inositol phosphate compounds found [6]. The mammal enzyme is also active on Ins(1,3,4,5,6)P5 that is dephosphorylated to Ins(1,4,5,6)P4 and Ins(1,4,5)P3, and on 2,3-bisphospho-D-glycerate (cf. EC 3.1.3.80, 2,3-bisphosphoglycerate 3-phosphatase). In addition, it acts on Ins(1,3,4,5)P4 to yield Ins(1,4,5)P3 in vitro (cf. EC 3.1.3.67, phosphatidylinositol-3,4,5-trisphosphate 3-phosphatase) [7]. It does not hydrolyse phosphates from the 2-positions of inositol phosphates [6]. In other organisms the degradation of phytate follows different routes. (cf. EC 3.1.3.8, 3-phytase, EC 3.1.3.26, 4-phytase, and EC 3.1.3.72, 5-phytase).

## Orthologs
multiple inositol-polyphosphate phosphatase / 2,3-bisphosphoglycerate 3-phosphatase (MINPP1, K03103): human MINPP1; Arabidopsis AT1G09870

## History
EC 3.1.3.62 created 1992, modified 2002, modified 2023

## References
Craxton A et al. Molecular cloning and expression of a rat hepatic multiple inositol polyphosphate phosphatase. Biochem J 328 ( Pt 1):75-81 (1997) PMID:9359836
Greiner R et al. Stereospecificity of myo-inositol hexakisphosphate dephosphorylation by a phytate-degrading enzyme of baker's yeast. J Agric Food Chem 49:2228-33 (2001) PMID:11368581
Greiner R et al. Pathway of dephosphorylation of myo-inositol hexakisphosphate by phytases of legume seeds. J Agric Food Chem 50:6865-70 (2002) PMID:12405789
Greiner R et al. The pathway of dephosphorylation of myo-inositol hexakisphosphate by phytate-degrading enzymes of different Bacillus spp. Can J Microbiol 48:986-94 (2002) PMID:12556126
Greiner R and Carlsson NG. myo-Inositol phosphate isomers generated by the action of a phytate-degrading enzyme from Klebsiella terrigena on phytate. Can J Microbiol 52:759-68 (2006) PMID:16917535
Nguyen Trung M et al. Stable Isotopomers of myo-Inositol Uncover a Complex MINPP1-Dependent Inositol Phosphate Network. ACS Cent Sci 8:1683-1694 (2022) PMID:36589890
Yu J et al. Multiple Inositol Polyphosphate Phosphatase Compartmentalization Separates Inositol Phosphate Metabolism from Inositol Lipid Signaling. Biomolecules 13:885 (2023) PMID:37371464
